Relations of Homo sapiens PNKD in Comparative Toxicogenomics Database, through Pathway Commons
Gene-to-gene relations here were derived automatically, often by joining two papers through a shared chemical. They need not mean that one gene acts on the other.

PNKD has its expression controlled by ESR1 [PMID 20884965].
PNKD is affected by 17beta-estradiol [PMID 23019147]; 17beta-hydroxy-5alpha-androstan-3-one [PMID 29581250]; 4,4'-sulfonyldiphenol [PMID 31601247]; 5-aza-2'-deoxycytidine [PMID 23300844]; Aflatoxin B2 alpha [PMID 30157460]; CGP 52608 [PMID 28238834]; Salinomycin [PMID 19682730]; aflatoxin B1 [PMID 27153756, 30157460]; all-trans-retinoic acid [PMID 23830798]; atrazine [PMID 22378314]; benzo[a]pyrene [PMID 27901495]; bisphenol A [PMID 28505145, 31601247]; calcitriol [PMID 16002434]; cisplatin [PMID 23300844, 27392435]; copper(II) sulfate [PMID 19549813]; cyclosporin A [PMID 19770486, 20106945]; disodium selenite [PMID 18175754]; fulvestrant [PMID 31601247]; genistein [PMID 20884965]; gold molecular entity [PMID 34973136]; methyl methanesulfonate [PMID 23649840]; nickel atom [PMID 24768652, 25583101]; nickel sulfate [PMID 22714537]; paracetamol [PMID 22230336, 29067470]; perfluorooctanoic acid [PMID 26879310].
PNKD is affected by silicon dioxide [PMID 34973136]; sodium arsenite [PMID 34032870]; valproic acid [PMID 23179753, 29154799]; zoledronic acid [PMID 24714768].
PNKD is in a complex with RORA.